Reactions and enzymes of one metabolic pathway
-  (EC 2.3.1): H+ + malonyl-CoA = octoketide + coenzyme A + CO2 + H2O
   note: natural substrates
   ids: MetaCyc RXN-10734
- no enzyme assigned: H+ + malonyl-CoA = octoketide 4b + coenzyme A + CO2 + H2O
   note: natural substrates
   ids: MetaCyc RXN-10735
- no enzyme assigned: octoketide = chrysophanol anthrone
   note: The enzyme catalyzing this reaction remains to be characterized.; natural substrates
   ids: MetaCyc RXN-10748
- no enzyme assigned: octoketide 4b = chrysophanol anthrone
   note: The enzyme catalyzing this reaction has not been chaacterized, details of cofactors and balancing the reaction will be updated when such information becomes available in literature.; natural substrates
   ids: MetaCyc RXN-10753
- no enzyme assigned: chrysophanol anthrone = barbaloin
   note: This is a hypothetical reaction |CITS: [16144421]|.; natural substrates
   ids: MetaCyc RXN-10754
Gene names in square brackets are Swiss-Prot proteins with that EC number.

Pathway: barbaloin biosynthesis (MetaCyc pathway; reactions matched in BKMS-react)